EC 2.1.1.67: thiopurine S-methyltransferase (BRENDA) (part 2 of 4)
Reaction: S-adenosyl-L-methionine + a thiopurine = S-adenosyl-L-homocysteine + a thiopurine S-methylether

Winter, J.W.; Gaffney, D.; Shapiro, D.; Spooner, R.J.; Marinaki, A.M.; Sanderson, J.D.; Mills, P.R. Assessment of thiopurine methyltransferase enzyme activity is superior to genotype in predicting myelosuppression following azathioprine therapy in patients with inflammatory bowel disease (2007), Aliment. Pharmacol. Ther., 25, 1069-1077.
Organisms: Homo sapiens
Natural substrates and products: S-adenosyl-L-methionine + a thiopurine -> S-adenosyl-L-homocysteine + a thiopurine S-methylether
Substrates and products: S-adenosyl-L-methionine + 6-mercaptopurine -> S-adenosyl-L-homocysteine + 6-methylmercaptopurine (azathioprine is converted via a non-enzymatic reaction to mercaptopurine, which is subsequently metabolized through TPMT)
Source tissue: blood
Variants: A154T/Y240C (TPMT*3A polymorphismus); A80P (TPMT*2 polymorphismus); Y240C (TPMT*3C polymorphismus)
Application: medicine (myelosuppression occurs in 2-7% of inflammatory bowel disease patients treated with azothioprine, and can be associated with reduced activity of thiopurine methyltransferase in some patients)
Names used: thiopurine methyltransferase

Winter, J.W.; Marinaki, A.M.; Sanderson, J.D.; Mills, P.R. TPMT genotype and the response to azathioprine in inflammatory bowel disease: authors reply to comments (2007), Aliment. Pharmacol. Ther., 26, 1084-1085.
Organisms: Homo sapiens
Natural substrates and products: S-adenosyl-L-methionine + a thiopurine -> S-adenosyl-L-homocysteine + a thiopurine S-methylether
Substrates and products: S-adenosyl-L-methionine + 6-mercaptopurine -> S-adenosyl-L-homocysteine + 6-methylmercaptopurine; S-adenosyl-L-methionine + azathioprine -> S-adenosyl-L-homocysteine + 6-methylmercaptopurine + ? (azathioprine is converted via a non-enzymatic reaction to mercaptopurine, which is subsequently metabolized through TPMT)
Names used: thiopurine S-methyltransferase; TPMT

Palmieri, O.; Latiano, A.; Bossa, F.; Vecchi, M.; DInca, R.; Guagnozzi, D.; Tonelli, F.; Cucchiara, S.; Valvano, M.R.; Latiano, T.; Andriulli, A.; Annese, V. Sequential evaluation of thiopurine methyltransferase, inosine triphosphate pyrophosphatase, and HPRT1 genes polymorphisms to explain thiopurines toxicity and efficacy (2007), Aliment. Pharmacol. Ther., 26, 737-745.
Organisms: Homo sapiens
Natural substrates and products: S-adenosyl-L-methionine + a thiopurine -> S-adenosyl-L-homocysteine + a thiopurine S-methylether
Substrates and products: S-adenosyl-L-methionine + 6-mercaptopurine -> S-adenosyl-L-homocysteine + 6-methylmercaptopurine (azathioprine is converted via a non-enzymatic reaction to mercaptopurine, which is subsequently metabolized through TPMT)
Source tissue: leukocyte (peripheral blood leukocytes)
Variants: A154T (variant TPMT*3B, G460A polymorphismus); Y240C (variant TPMT*3C, A719G polymorphismus)
Names used: thiopurine methyltransferase

Roblin, X.; Biroulet, L.P.; Phelip, J.M.; Nancey, S.; Flourie, B. A 6-Thioguanine Nucleotide Threshold Level of 400 pmol/8 x 10(8) Erythrocytes Predicts Azathioprine Refractoriness in Patients With Inflammatory Bowel Disease and Normal TPMT Activity (2007), Am. J. Gastroenterol., 102, 1-8.
Organisms: Homo sapiens
Natural substrates and products: S-adenosyl-L-methionine + a thiopurine -> S-adenosyl-L-homocysteine + a thiopurine S-methylether
Specific activity: normal thiopurine methyltransferase activity, 7.5-14 U/ml erythrocytes
Names used: thiopurine methyltransferase; thiopurine S-methyltransferase; TPMT

Tumer, T.B.; Ulusoy, G.; Adali, O.; Sahin, G.; Gozdasoglu, S.; Arinc, E. The low frequency of defective TPMT alleles in Turkish population: a study on pediatric patients with acute lymphoblastic leukemia (2007), Am. J. Hematol., 82, 906-910.
Organisms: Homo sapiens
Natural substrates and products: S-adenosyl-L-methionine + a thiopurine -> S-adenosyl-L-homocysteine + a thiopurine S-methylether
Variants: TPMT*2 (polymorphism, single nucleotide substitution G238C, inactivating mutation); TPMT*3B (polymorphism, single nucleotide substitution G460A, inactivating mutation); TPMT*3C (polymorphism, single nucleotide substitution A719G, inactivating mutation)
Application: medicine (patients carrying defective mutations in TMPT gene have elevated thioguanine nucleotides concentrations that finally result in severe or even fatal hematopoietic toxicities when they are treated with standard doses of 6-mercaptopurine)
Names used: thiopurine methyltransferase; TPMT

Yenson, P.R.; Forrest, D.; Schmiegelow, K.; Dalal, B.I. Azathioprine-associated acute myeloid leukemia in a patient with Crohns disease and thiopurine S-methyltransferase deficiency (2008), Am. J. Hematol., 83, 80-83.
Organisms: Homo sapiens
Natural substrates and products: S-adenosyl-L-methionine + a thiopurine -> S-adenosyl-L-homocysteine + a thiopurine S-methylether
Variants: TPMT*3B (polymorphism, single nucleotide substitution G460A); TPMT*3C (polymorphism, single nucleotide substitution A719G)
Application: medicine (first case of azathioprine-associated AML linked to low thiopurine S-methyltransferase enzyme activity)
Names used: thiopurine S-methyltransferase; TPMT

Litos, I.K.; Emmanouilidou, E.; Glynou, K.M.; Laios, E.; Ioannou, P.C.; Christopoulos, T.K.; Kampa, M.; Castanas, E.; Gravanis, A. Rapid genotyping of CYP2D6, CYP2C19 and TPMT polymorphisms by primer extension reaction in a dipstick format (2007), Anal. Bioanal. Chem., 389, 1849-1857.
Organisms: Homo sapiens
Protein: TPMT (P51580)
Natural substrates and products: S-adenosyl-L-methionine + a thiopurine -> S-adenosyl-L-homocysteine + a thiopurine S-methylether
Substrates and products: S-adenosyl-L-methionine + 6-mercaptopurine -> S-adenosyl-L-homocysteine + 6-methylmercaptopurine; S-adenosyl-L-methionine + 6-thioguanine -> S-adenosyl-L-homocysteine + 6-methylthioguanine; S-adenosyl-L-methionine + azathioprine -> S-adenosyl-L-homocysteine + 6-methylmercaptopurine + ? (azathioprine is converted via a non-enzymatic reaction to mercaptopurine, which is subsequently metabolized through TPMT)
Variants: PCR amplification generates a DNA fragment of 197 bp spanning the TPMT*2, 12225G>C transversion, polymorphism
Application: medicine (single nucleotide polymorphisms are known to be responsible for variations in the metabolism of numerous drugs in humans, thiopurine S-methyltransferase displays polymorphisms with varying prevalence among different populations)
Names used: thiopurine S-methyltransferase; TPMT

Firooz, A.; Ghandi, N.; Hallaji, Z.; Chams-Davatchi, C.; Valikhani, M.; Karbakhsh Davari, M. Role of thiopurine methyltransferase activity in the safety and efficacy of azathioprine in the treatment of pemphigus vulgaris (2008), Arch. Dermatol., 144, 1143-1147.
Organisms: Homo sapiens
Natural substrates and products: S-adenosyl-L-methionine + a thiopurine -> S-adenosyl-L-homocysteine + a thiopurine S-methylether
Specific activity: the median activity of TPMT is 44.7 ng/ml/h
Source tissue: blood
Application: medicine (azathioprine sodium is a purine antagonist commonly used as an adjuvant immunosuppressive agent in treating Pemphigus Vulgaris, mercaptopurine is the active compound, TPMT is the principal inactivation enzyme for this cytotoxic metabolite in hematopoietic tissues)
Names used: thiopurine methyltransferase; TPMT

Hogarth, L.A.; Redfern, C.P.; Teodoridis, J.M.; Hall, A.G.; Anderson, H.; Case, M.C.; Coulthard, S.A. The effect of thiopurine drugs on DNA methylation in relation to TPMT expression (2008), Biochem. Pharmacol., 76, 1024-1035.
Organisms: Homo sapiens
Natural substrates and products: S-adenosyl-L-methionine + a thiopurine -> S-adenosyl-L-homocysteine + a thiopurine S-methylether
Substrates and products: S-adenosyl-L-methionine + 6-mercaptopurine -> ?; S-adenosyl-L-methionine + 6-thioguanine -> ?
Source tissue: embryonic kidney cell line (embryonic kidney cell line with inducible thiopurine methyltransferase)
Application: medicine (thiopurine methyltransferase metabolises thiopurine drugs and influences their cytotoxic activity)
Names used: thiopurine methyltransferase; TPMT

Garat, A.; Cauffiez, C.; Renault, N.; Lo-Guidice, J.M.; Allorge, D.; Chevalier, D.; Houdret, N.; Chavatte, P.; Loriot, M.A.; Gala, J.L.; Broly, F. Characterisation of novel defective thiopurine S-methyltransferase allelic variants (2008), Biochem. Pharmacol., 76, 404-415.
Organisms: Homo sapiens
Protein: TPMT (P51580)
Natural substrates and products: S-adenosyl-L-methionine + a thiopurine -> S-adenosyl-L-homocysteine + a thiopurine S-methylether
Substrates and products: S-adenosyl-L-methionine + 6-mercaptopurine -> S-adenosyl-L-homocysteine + 6-methylmercaptopurine; S-adenosyl-L-methionine + 6-thioguanine -> S-adenosyl-L-homocysteine + 6-methylthioguanine; S-adenosyl-L-methionine + azathioprine -> S-adenosyl-L-homocysteine + 6-methylmercaptopurine + ? (azathioprine is converted via a non-enzymatic reaction to mercaptopurine, which is subsequently metabolized through TPMT)
KM: 0.0137 mM for 6-thioguanine (mutant L69V, cytosolic fraction of yeast cells is incubated with 500 microM of 6-TG and 0-400 microM of SAM); 0.03435 mM for 6-thioguanine (wild-type enzyme, cytosolic fraction of yeast cells is incubated with 500 microM of 6-TG and 0-400 microM of SAM); 0.0562 mM for 6-thioguanine (mutant L69V, cytosolic fraction of yeast cells is incubated with 0-350 microM of 6-TG and 1mM of SAM); 0.0627 mM for 6-thioguanine (wild-type enzyme, cytosolic fraction of yeast cells is incubated with 0-350 microM of 6-TG and 1mM of SAM); 0.072 mM for 6-thioguanine (mutant C212R, cytosolic fraction of yeast cells is incubated with 0-350 microM of 6-TG and 1mM of SAM); 0.07985 mM for 6-thioguanine (mutant K119T, cytosolic fraction of yeast cells is incubated with 0-350 microM of 6-TG and 1mM of SAM); 0.08305 mM for 6-thioguanine (mutant Q179H, cytosolic fraction of yeast cells is incubated with 0-350 microM of 6-TG and 1mM of SAM)
Localisation: cytosol
Variants: C212R (polymorphism c.634T>C, TPMT*25); K119T (polymorphism c.356A>C, TPMT*9); L69V (polymorphism c.205C>G, TPMT*21); Q179H (polymorphism c.537G>T, TPMT*24)
Molecular weight: 33000 Da (determined by SDS-PAGE and immunoblotting)
pH optimum: 7.4 (6-thioguanine S-methylation assay)
Temperature optimum: 37 °C (6-thioguanine S-methylation assay)
Cloning: into the yeast expression vector pYeDP60 for transformation of Saccharomyces cerevisiae cells
Purification: cytosolic fractions of transformed Saccharomyces cerevisiae cells are prepared
Application: medicine (thiopurine S-methyltransferase is a key enzyme in the detoxification of thiopurine drugs widely used in the treatment of various diseases, such as inflammatory bowel diseases, acute lymphoblastic leukaemia and rheumatic diseases)
Names used: thiopurine S-methyltransferase; TPMT

Peng, Y.; Feng, Q.; Wilk, D.; Adjei, A.A.; Salavaggione, O.E.; Weinshilboum, R.M.; Yee, V.C. Structural basis of substrate recognition in thiopurine s-methyltransferase (2008), Biochemistry, 47, 6216-6225.
Organisms: Homo sapiens, Mus musculus
Protein: TPMT (P51580) [Homo sapiens]; Tpmt (O55060) [Mus musculus]
Substrates and products: S-adenosyl-L-methionine + 6-mercaptopurine -> S-adenosyl-L-homocysteine + 6-methylmercaptopurine [Homo sapiens, Mus musculus]
KM: 0.00035 mM for 6-Mercaptopurine [Mus musculus]; 0.00068 mM for 6-Mercaptopurine (wild-type) [Homo sapiens]; 0.00091 mM for 6-Mercaptopurine (mutant R226H) [Homo sapiens]; 0.0012 mM for 6-Mercaptopurine (mutant R226E) [Homo sapiens]; 0.00143 mM for 6-Mercaptopurine (mutant R152H) [Homo sapiens]; 0.00161 mM for 6-Mercaptopurine (mutant R226A) [Homo sapiens]; 0.00273 mM for 6-Mercaptopurine (mutant R152A) [Homo sapiens]; 0.00463 mM for 6-Mercaptopurine (mutant R152E) [Homo sapiens]; 0.0056 mM for S-adenosyl-L-methionine [Mus musculus]; 0.00632 mM for 6-Mercaptopurine (mutant R152A/R226A) [Homo sapiens]; 0.0148 mM for S-adenosyl-L-methionine (mutant R226E) [Homo sapiens]; 0.0185 mM for S-adenosyl-L-methionine (wild-type) [Homo sapiens]; 0.0197 mM for S-adenosyl-L-methionine (mutant R226A) [Homo sapiens]; 0.0199 mM for S-adenosyl-L-methionine (mutant R226H) [Homo sapiens]; 0.0237 mM for S-adenosyl-L-methionine (mutant R152H) [Homo sapiens]; 0.0254 mM for S-adenosyl-L-methionine (mutant R152A) [Homo sapiens]; 0.0445 mM for S-adenosyl-L-methionine (mutant R152E) [Homo sapiens]; 0.0463 mM for S-adenosyl-L-methionine (mutant R152A/R226A) [Homo sapiens]
Variants: R152A (mutant to probe, whether this residue is important for catalysis) [Homo sapiens]; R152A/R226A (mutant to probe, whether this residue is important for catalysis) [Homo sapiens]; R152E (mutant to probe, whether this residue is important for catalysis) [Homo sapiens]; R152H (mutant to probe, whether this residue is important for catalysis) [Homo sapiens]; R226A (mutant to probe, whether this residue is important for catalysis) [Homo sapiens]; R226E (mutant to probe, whether this residue is important for catalysis) [Homo sapiens]; R226H (mutant to probe, whether this residue is important for catalysis) [Homo sapiens]
pH optimum: 6.5 (TPMT activity assay) [Homo sapiens, Mus musculus]
Temperature optimum: 37 °C (TPMT activity assay) [Homo sapiens, Mus musculus]
Crystal structure: two crystal structures of murine TPMT are determined, as a binary complex with the product S-adenosyl-L-homocysteine and as a ternary complex with S-adenosyl-L-homocysteine and the substrate 6-mercaptopurine, to 1.8 and 2.0 A resolution, respectively [Mus musculus]
Cloning: the full-length coding region is amplified by PCR from a eukaryotic expression plasmid and cloned into the pET-28a vector for expression in Escherichia coli BL21DE3 cells [Homo sapiens, Mus musculus]
Purification: using a Ni2+-NTA resin and a gel-filtration column [Homo sapiens, Mus musculus]
Application: medicine (thiopurine S-methyltransferase modulates the cytotoxic effects of thiopurine prodrugs such as 6-mercaptopurine by methylating them in a reaction using S-adenosyl-L-methionine as the donor) [Homo sapiens, Mus musculus]
Names used: thiopurine S-methyltransferase [Homo sapiens, Mus musculus]; TPMT [Homo sapiens, Mus musculus]

Haglund, S.; Taipalensuu, J.; Peterson, C.; Almer, S. IMPDH activity in thiopurine-treated patients with inflammatory bowel disease - relation to TPMT activity and metabolite concentrations (2008), Br. J. Clin. Pharmacol., 65, 69-77.
Organisms: Homo sapiens
Natural substrates and products: S-adenosyl-L-methionine + a thiopurine -> S-adenosyl-L-homocysteine + a thiopurine S-methylether
Substrates and products: S-adenosyl-L-methionine + 6-mercaptopurine -> S-adenosyl-L-homocysteine + 6-methylmercaptopurine; S-adenosyl-L-methionine + 6-thioguanine -> S-adenosyl-L-homocysteine + 6-methylthioguanine; S-adenosyl-L-methionine + azathioprine -> ?
Source tissue: blood; erythrocyte
Names used: thiopurine S-methyltransferase; TPMT

Hartford, C.; Vasquez, E.; Schwab, M.; Edick, M.J.; Rehg, J.E.; Grosveld, G.; Pui, C.H.; Evans, W.E.; Relling, M.V. Differential effects of targeted disruption of thiopurine methyltransferase on mercaptopurine and thioguanine pharmacodynamics (2007), Cancer Res., 67, 4965-4972.
Organisms: Mus musculus
Natural substrates and products: S-adenosyl-L-methionine + a thiopurine -> S-adenosyl-L-homocysteine + a thiopurine S-methylether
Substrates and products: S-adenosyl-L-methionine + 6-mercaptopurine -> S-adenosyl-L-homocysteine + 6-methylmercaptopurine; S-adenosyl-L-methionine + 6-thioguanine -> S-adenosyl-L-homocysteine + 6-methylthioguanine; S-adenosyl-L-methionine + azathioprine -> ?
Source tissue: blood; erythrocyte
Cloning: a 8.7 kb fragment encompassing part of exon III through a portion of intron 6 is subcloned into the pZERO-2 vector
Application: medicine (the murine model recapitulates many clinical features of the human polymorphism and provides a preclinical system for establishing safer regimens of genetically influenced antileukemic drug therapy)
Names used: thiopurine methyltransferase; TPMT

Tamm, R.; Oselin, K.; Kallassalu, K.; Magi, R.; Anier, K.; Remm, M.; Metspalu, A. Thiopurine S-methyltransferase (TPMT) pharmacogenetics: three new mutations and haplotype analysis in the Estonian population (2008), Clin. Chem. Lab. Med., 46, 974-979.
Organisms: Homo sapiens
Natural substrates and products: S-adenosyl-L-methionine + a thiopurine -> S-adenosyl-L-homocysteine + a thiopurine S-methylether
Substrates and products: S-adenosyl-L-methionine + 6-mercaptopurine -> S-adenosyl-L-homocysteine + 6-methylmercaptopurine; S-adenosyl-L-methionine + azathioprine -> ?
Specific activity: TPMT activity amongst 253 healthy Estonian volunteers varies from 21.5 ng/ml/h to 185.5 ng/ml/h with a median of 86.24 ng/ml/h
Localisation: cytoplasm
Source tissue: blood; erythrocyte
Variants: A154T (460G>A sequence variant of the TPMT gene, location exon 7, amino acid change A154T); A80P (238G>C sequence variant of the TPMT gene, location exon 5, amino acid change A80P); K119T (356A>C sequence variant of the TPMT gene, location exon 5, amino acid change K119T); S125L (374C>T sequence variant of the TPMT gene, location exon 6, amino acid change S125L); Y240C (719A>G sequence variant of the TPMT gene, location exon 10, amino acid change Y240C)
Molecular weight: 28000 Da
pH optimum: 7.4 (TPMT activity assay)
Temperature optimum: 37 °C (TPMT activity assay)
Names used: thiopurine methyltransferase; TPMT

Zhang, L.; Song, D.; Zhang, W.; Zhao, J.; Jia, L.; Xing, D. Efficient screening method of the thiopurine methyltransferase polymorphisms for patients considering taking thiopurine drugs in a Chinese Han population in Henan Province (central China) (2007), Clin. Chim. Acta, 376, 45-51.
Organisms: Homo sapiens
Natural substrates and products: S-adenosyl-L-methionine + a thiopurine -> S-adenosyl-L-homocysteine + a thiopurine S-methylether
Substrates and products: S-adenosyl-L-methionine + 6-mercaptopurine -> S-adenosyl-L-homocysteine + 6-methylmercaptopurine; S-adenosyl-L-methionine + 6-thioguanine -> S-adenosyl-L-homocysteine + 6-methylthioguanine; S-adenosyl-L-methionine + azathioprine -> S-adenosyl-L-homocysteine + 6-methylmercaptopurine + ? (azathioprine is converted via a non-enzymatic reaction to mercaptopurine, which is subsequently metabolized through TPMT)
Source tissue: blood; erythrocyte (TPMT phenotyping); leukocyte (TPMT genotyping)
Variants: A154T (polymorphism TPMT*3B, single nucleotide substitution G460A); A154T/Y240C (polymorphism TPMT*3A, single nucleotide substitutions G460A and A719G); A80P (polymorphism TPMT*2, single nucleotide substitution G238C); Y240C (polymorphism TPMT*3C, single nucleotide substitution A719G)
pH optimum: 7.5 (TPMT activity assay)
Temperature optimum: 37 °C (TPMT activity assay)
Names used: thiopurine methyltransferase; TPMT

Lee, S.S.; Kim, W.Y.; Jang, Y.J.; Shin, J.G. Duplex pyrosequencing of the TPMT3C and TPMT6 alleles in Korean and Vietnamese populations (2008), Clin. Chim. Acta, 398, 82-85.
Organisms: Homo sapiens
Natural substrates and products: S-adenosyl-L-methionine + a thiopurine -> S-adenosyl-L-homocysteine + a thiopurine S-methylether
Substrates and products: S-adenosyl-L-methionine + 6-mercaptopurine -> ?; S-adenosyl-L-methionine + 6-thioguanine -> ?; S-adenosyl-L-methionine + azathioprine -> ?
Variants: 238G>C (TPMT variant); 460G>A (TPMT variant); 539A>T (TPMT variant); 719A>G (TPMT variant)
Application: medicine (individuals with decreased TPMT activity are at high risk of fatal adverse reactions if treated with conventional thiopurine doses)

Gardiner, S.J.; Gearry, R.B.; Begg, E.J.; Zhang, M.; Barclay, M.L. Thiopurine dose in intermediate and normal metabolizers of thiopurine methyltransferase may differ three-fold (2008), Clin. Gastroenterol. Hepatol., 6; 654-60, quiz 604.
Organisms: Homo sapiens
Natural substrates and products: S-adenosyl-L-methionine + a thiopurine -> S-adenosyl-L-homocysteine + a thiopurine S-methylether
Substrates and products: S-adenosyl-L-methionine + 6-mercaptopurine -> S-adenosyl-L-homocysteine + 6-methylmercaptopurine; S-adenosyl-L-methionine + 6-thioguanine monophosphate -> S-adenosyl-L-homocysteine + 6-methylthioguanine monophosphate; S-adenosyl-L-methionine + 6-thioinosine monophosphate -> S-adenosyl-L-homocysteine + 6-methylthioinosine monophosphate
Source tissue: blood; erythrocyte
Application: medicine (patients with inflammatory bowel disease may have different thiopurine dose requirements in relation to thiopurine methyltransferase genotype or phenotype)
Names used: thiopurine methyltransferase; TPMT

Jones, T.S.; Yang, W.; Evans, W.E.; Relling, M.V. Using HapMap tools in pharmacogenomic discovery: the thiopurine methyltransferase polymorphism (2007), Clin. Pharmacol. Ther., 81, 729-734.
Organisms: Homo sapiens
Natural substrates and products: S-adenosyl-L-methionine + a thiopurine -> S-adenosyl-L-homocysteine + a thiopurine S-methylether
Substrates and products: S-adenosyl-L-methionine + 6-mercaptopurine -> S-adenosyl-L-homocysteine + 6-methylmercaptopurine; S-adenosyl-L-methionine + 6-thioguanine -> S-adenosyl-L-homocysteine + 6-methylthioguanine; S-adenosyl-L-methionine + azathioprine -> S-adenosyl-L-homocysteine + 6-methylmercaptopurine + ? (azathioprine is converted via a non-enzymatic reaction to mercaptopurine, which is subsequently metabolized through TPMT)
Source tissue: lymphoblastoid cell line
Variants: TPMT*3A (polymorphism, single nucleotide substitutions G460A and A719G); TPMT*3C (polymorphism, single nucleotide substitution A719G)
Names used: thiopurine methyltransferase; TPMT

Zhou, S.; Chowbay, B. Clinical significance of thiopurine S-methyltransferase gene polymorphisms (2007), Curr. Pharmacogenomics, 5, 103-115.
Organisms: Mammalia
Natural substrates and products: S-adenosyl-L-methionine + a thiopurine -> S-adenosyl-L-homocysteine + a thiopurine S-methylether
Substrates and products: S-adenosyl-L-methionine + 6-mercaptopurine -> S-adenosyl-L-homocysteine + 6-methylmercaptopurine; S-adenosyl-L-methionine + 6-thioguanine -> S-adenosyl-L-homocysteine + 6-methylthioguanine; S-adenosyl-L-methionine + 6-thioinosine-monophosphate -> S-adenosyl-L-homocysteine + 6-methylthioinosine-monophosphate; S-adenosyl-L-methionine + azathioprine -> S-adenosyl-L-homocysteine + 6-methylmercaptopurine + ? (azathioprine is converted to mercaptopurine, which is subsequently metabolized through TPMT)
Inhibitors (-): aspirin; bendroflumethiazide; Disulfiram; Furosemide; mesalazine; olsalazine; sulfasalazine; trichlormethiazide
Localisation: cytosol
Source tissue: erythrocyte; heart; intestine; kidney; liver; lymphocyte; pancreas; placenta
Variants: A154T (polymorphism TPMT*3B); A154T/Y240C (polymorphism TPMT*3A); A154T/Y240C/E98STOP (polymorphism TPMT*3D); A80P (polymorphism TPMT*2); C132Y (polymorphism TPMT*11); E28V (polymorphism TPMT*13); G144R (polymorphism TPMT*10); G36S/K238E (polymorphism TPMT*20); G71R (polymorphism TPMT*18); H227E (polymorphism TPMT*7); K122T (polymorphism TPMT*19); L49S (polymorphism TPMT*5); L69V (polymorphism TPMT*21); no amino acid substitutions in the polymorphisms TPMT*4 and TPMT*15, Met-Val substitution in the start codon of TPMT*14; Q42E (polymorphism TPMT*17); R163H (polymorphism TPMT*16); R163P (polymorphism TPMT*22); R215H (polymorphism TPMT*8); S125L (polymorphism TPMT*12); Y180F (polymorphism TPMT*6); Y240C (polymorphism TPMT*3C)
Molecular weight: 35000 Da
Names used: thiopurine S-methyltransferase; TPMT

Gisbert, J.P.; Gomollon, F.; Cara, C.; Luna, M.; Gonzalez-Lama, Y.; Pajares, J.M.; Mate, J.; Guijarro, L.G. Thiopurine methyltransferase activity in Spain: a study of 14,545 patients (2007), Dig. Dis. Sci., 52, 1262-1269.
Organisms: Homo sapiens
Natural substrates and products: S-adenosyl-L-methionine + a thiopurine -> S-adenosyl-L-homocysteine + a thiopurine S-methylether
Substrates and products: S-adenosyl-L-methionine + 6-mercaptopurine -> S-adenosyl-L-homocysteine + 6-methylmercaptopurine; S-adenosyl-L-methionine + azathioprine -> S-adenosyl-L-homocysteine + 6-methylmercaptopurine + ? (azathioprine is converted via a non-enzymatic reaction to mercaptopurine, which is subsequently metabolized through TPMT)
Specific activity: TPMT activity of 0.5% of the patients is low, less than 5 U/ml RBC, for 11.9% intermediate, 5-13.7 U/ml RBC, and for 87.6% high, greater than 13.7 U/ml RBC
Source tissue: blood; erythrocyte
pH optimum: 7.5 (TPMT activity assay)
Temperature optimum: 37 °C (TPMT activity assay)
Application: medicine (the knowledge of the TPMT activity distribution in each population seems relevant, the incidence of hematologic adverse effects associated with azathioprine and 6-mercaptopurine treatment probably depends on that distribution)
Names used: thiopurine methyltransferase; TPMT

Kwan, L.Y.; Devlin, S.M.; Mirocha, J.M.; Papadakis, K.A. Thiopurine methyltransferase activity combined with 6-thioguanine metabolite levels predicts clinical response to thiopurines in patients with inflammatory bowel disease (2008), Dig. Liver Dis., 40, 425-432.
Organisms: Homo sapiens
Natural substrates and products: S-adenosyl-L-methionine + a thiopurine -> S-adenosyl-L-homocysteine + a thiopurine S-methylether
Substrates and products: S-adenosyl-L-methionine + 6-mercaptopurine -> S-adenosyl-L-homocysteine + 6-methylmercaptopurine
Variants: genetic polymorphisms of thiopurine methyltransferase are responsible for the variable expression of enzyme activity translating into variable efficacy and toxicity
Application: medicine (thiopurine methyltransferase activity inversely correlated with clinical response to thiopurine treatment in inflammatory bowel disease)
Names used: thiopurine methyltransferase

Oselin, K.; Anier, K. Inhibition of human thiopurine S-methyltransferase by various nonsteroidal anti-inflammatory drugs in vitro: a mechanism for possible drug interactions (2007), Drug Metab. Dispos., 35, 1452-1454.
Organisms: Homo sapiens
Natural substrates and products: S-adenosyl-L-methionine + a thiopurine -> S-adenosyl-L-homocysteine + a thiopurine S-methylether
Substrates and products: S-adenosyl-L-methionine + 6-mercaptopurine -> S-adenosyl-L-homocysteine + 6-methylmercaptopurine; S-adenosyl-L-methionine + 6-thioguanine -> S-adenosyl-L-homocysteine + 6-methylthioguanine; S-adenosyl-L-methionine + azathioprine -> ?
Inhibitors (-): celecoxib; diclofenac; flurbiprofen; Ibuprofen; Ketoprofen; lornoxicam; Mefenamic acid; meloxicam; nabumetone; naproxen; olsalazine; paracetamol; piroxicam; tolfenamic acid
Ki: 0.039 mM for Mefenamic acid; 0.05 mM for tolfenamic acid; 0.052 mM for naproxen; 0.172 mM for Ketoprofen; 0.208 mM for olsalazine; 0.722 mM for diclofenac; 1.043 mM for Ibuprofen; 1.41 mM for lornoxicam; 1.524 mM for flurbiprofen; 2.413 mM for celecoxib; 2.589 mM for piroxicam; 4.238 mM for meloxicam; 4.3 mM for nabumetone; 5.162 mM for paracetamol
IC50: 0.039 mM for Mefenamic acid; 0.063 mM for tolfenamic acid; 0.079 mM for naproxen; 1.013 mM for Ketoprofen; 1.474 mM for olsalazine; 1.582 mM for diclofenac; 1.649 mM for flurbiprofen; 1.968 mM for Ibuprofen; 2.135 mM for lornoxicam; 2.416 mM for celecoxib; 2.589 mM for piroxicam; 4.292 mM for meloxicam; 4.341 mM for nabumetone; 5.168 mM for paracetamol
Source tissue: erythrocyte
pH optimum: 7.4 (TPMT activity assay)
Temperature optimum: 37 °C (TPMT activity assay)
Application: medicine (the results suggest that coadministration of thiopurines and various nonsteriodal anti-inflammatory drugs may lead to drug interactions)
Names used: thiopurine S-methyltransferase; TPMT

Oliveira, E.; Quental, S.; Alves, S.; Amorim, A.; Prata, M.J. Do the distribution patterns of polymorphisms at the thiopurine S-methyltransferase locus in sub-Saharan populations need revision? Hints from Cabinda and Mozambique (2007), Eur. J. Clin. Pharmacol., 63, 703-706.
Organisms: Homo sapiens
Natural substrates and products: S-adenosyl-L-methionine + a thiopurine -> S-adenosyl-L-homocysteine + a thiopurine S-methylether
Names used: thiopurine S-methyltransferase; TPMT

Kham, S.K.; Soh, C.K.; Liu, T.C.; Chan, Y.H.; Ariffin, H.; Tan, P.L.; Yeoh, A.E. Thiopurine S-methyltransferase activity in three major Asian populations: a population-based study in Singapore (2008), Eur. J. Clin. Pharmacol., 64, 373-379.
Organisms: Homo sapiens
Natural substrates and products: S-adenosyl-L-methionine + a thiopurine -> S-adenosyl-L-homocysteine + a thiopurine S-methylether
Substrates and products: S-adenosyl-L-methionine + 6-mercaptopurine -> S-adenosyl-L-homocysteine + 6-methylmercaptopurine; S-adenosyl-L-methionine + 6-thioguanine -> S-adenosyl-L-homocysteine + 6-methylthioguanine
Specific activity: median TPMT activities, Singapore Chinese 16.4 U, Singapore Malays 17.8 U, Singapore Indians 16.4 U, one unit of activity is defined as a formation of 1 nmol of 6-methylmercaptopurine per ml of packed red blood cells per h incubation at 37°C
Source tissue: blood; erythrocyte
Variants: at least 23 single nucleotide polymorphisms in the TPMT gene have been identified that are associated with decreased or absent TPMT activity
Temperature optimum: 37 °C
Names used: thiopurine methyltransferase; thiopurine S-methyltransferase; TPMT

Bezier, M.; Reguiai, Z.; Vitry, F.; Broly, F.; Bernard, P. Thiopurine S-methyltransferase genotypic analysis in autoimmune bullous diseases (2008), Eur. J. Dermatol., 18, 512-517.
Organisms: Homo sapiens
Natural substrates and products: S-adenosyl-L-methionine + a thiopurine -> S-adenosyl-L-homocysteine + a thiopurine S-methylether
Substrates and products: S-adenosyl-L-methionine + 6-mercaptopurine -> S-adenosyl-L-homocysteine + 6-methylmercaptopurine
Localisation: cytosol
Source tissue: blood; erythrocyte
Variants: 238G>C (TPMT variant, inactivating mutation in exon 5); 460G>A (TPMT variant, inactivating mutation in exon 7); 719A>G (TPMT variant, inactivating mutation in exon 10)
Application: medicine (thiopurine S-methyltransferase activity is inversely related to the risk of developing severe hematopoietic toxicity in patients treated with azathioprine)
Names used: thiopurine S-methyltransferase; TPMT

Perri, D.; Cole, D.E.; Friedman, O.; Piliotis, E.; Mintz, S.; Adhikari, N.K. Azathioprine and diffuse alveolar haemorrhage: the pharmacogenetics of thiopurine methyltransferase (2007), Eur. Respir. J., 30, 1014-1017.
Organisms: Homo sapiens
Natural substrates and products: S-adenosyl-L-methionine + a thiopurine -> S-adenosyl-L-homocysteine + a thiopurine S-methylether
Substrates and products: S-adenosyl-L-methionine + 6-mercaptopurine -> S-adenosyl-L-homocysteine + 6-methylmercaptopurine; S-adenosyl-L-methionine + 6-thioinosine 5'-monophosphate -> S-adenosyl-L-homocysteine + 6-methylmercaptopurine ribonucleotide; S-adenosyl-L-methionine + azathioprine -> S-adenosyl-L-homocysteine + 6-methylmercaptopurine + ? (azathioprine is converted via a non-enzymatic reaction to mercaptopurine, which is subsequently metabolized through TPMT)
Source tissue: erythrocyte
Variants: 460G>A/719A>G (TPMT*3A polymorphism, low or no TPMT activity)
Application: medicine (while factors other than TPMT status are likely to be involved in azathioprine toxicity, the majority of evidence suggests that TPMT deficiency is a significant independent risk factor for myelotoxicity)
Names used: thiopurine methyltransferase; TPMT

Richard, V.S.; Al-Ismail, D.; Salamat, A. Should we test TPMT enzyme levels before starting azathioprine? (2007), Hematology, 12, 359-360.
Organisms: Homo sapiens
Application: medicine (thiopurine methyltransferase is the main enzyme responsible for inactivating toxic products of azathioprine metabolism)
Names used: thiopurine methyltransferase; TPMT

Compagni, A.; Bartoli, S.; Buehrlen, B.; Fattore, G.; Ibarreta, D.; de Mesa, E.G. Avoiding adverse drug reactions by pharmacogenetic testing: a systematic review of the economic evidence in the case of TPMT and AZA-induced side effects (2008), Int. J. Technol. Assess. Health Care, 24, 294-302.
Organisms: Homo sapiens
Natural substrates and products: S-adenosyl-L-methionine + a thiopurine -> S-adenosyl-L-homocysteine + a thiopurine S-methylether
Substrates and products: S-adenosyl-L-methionine + 6-mercaptopurine -> ?; S-adenosyl-L-methionine + azathioprine -> ?
Application: medicine (detecting TPMT genetic variants before the administration of azathioprine has the potential to prevent serious and costly adverse drug reactions, such as neutropenia)
Names used: thiopurine methyltransferase; TPMT